Reaction: S-Adenosyl-L-methionine + (R)-Norreticuline <-> S-Adenosyl-L-homocysteine + (R)-Reticuline (SABIO-RK)